Curated chemical-gene interactions, Comparative Toxicogenomics Database
Organism: Bos taurus

The compound results in decreased activity of protein:
- PARP1 (PMID 17072025)

Compound: 2-amino-6-methyldipyrido(1,2-a-3',2'-d)imidazole (MeSH C023785)
